Identification of Cell Type-Specific Differences in Erythropoietin Receptor Signaling in Primary Erythroid and Lung Cancer Cells
Identification of Cell Type-Specific Differences in Erythropoietin Receptor Signaling in Primary Erythroid and Lung Cancer Cells. Ruth Merkle, et al. PLoS Comput Biol. 2016 Aug;12(8):e1005049. PMC4975441, F8

The process diagram of the EPO-induced JAK2/STAT5 signaling pathway model is shown according to Systems Biology Graphical Notation. Identified parameter fold-changes between CFU-E and H838 cells are shown in red (higher in CFU-E: JAK2actEPO, EPORactJAK2, CISHRNAturn) or purple (higher in H838: STAT5imp, nSTAT5deact, SOCS3prom, SOCS3RNAdelay). Parameters with a more effective inhibition in H838 cells are shown in light blue (JAK2actEPO, EPORactJAK2, STAT5actJAK2, STAT5actEPOR, STAT5imp, STAT5exp, SOCS3RNAturn). The area-under-curve of npSTAT5 at 60 min after stimulation was used as read-out to calculate the sensitivities.

Text mining of the figure suggests these Homo sapiens genes: EPO, EPOR, JAK2, SOCS3
